Organism: Plasmodium falciparum 3D7
Source: Malaria Parasite Metabolic Pathways (MPMP)

Roles in the map and the genes that fill them:
- PF3D7_0910600: SNARE protein
- PF3D7_1324700: SNARE protein, putative
- PF3D7_1210100: syntaxin, Qa-SNARE family
- PF3D7_1456200
- PF3D7_1332000: syntaxin, Qa-SNARE family
- PF3D7_0530100
- PF3D7_1432000: syntaxin, Qa-SNARE family
- PF3D7_1104100: syntaxin, Qa-SNARE family
- PF3D7_1243000: syntaxin-16, putative
- PF3D7_0210700: syntaxin, Qa-SNARE family
- PF3D7_1326800: syntaxin, Qa-SNARE family
- PF3D7_1448600: SNARE protein, putative
- PF3D7_1011200
- PF3D7_1452500: syntaxin-6, putative
- PF3D7_1316800: protein transport protein SEC20, putative
- PF3D7_0320100: protein transport protein SEC22
- PF3D7_1303200: SNARE protein, putative
- PF3D7_0826600: SNARE protein, putative
- PF3D7_1320500: SNARE protein, putative
- PF3D7_0509000
- PF3D7_1111300
- PF3D7_0314100: vesicle transport v-SNARE protein, putative
- PF3D7_0710800
- PF3D7_1439800: vesicle-associated membrane protein, putative
- PF3D7_0613700: syntaxin binding protein, putative
- PF3D7_1034000: Sec1 family protein, putative, SLY1
- PF3D7_0935200
- PF3D7_0216400: vacuolar protein sorting-associated protein 45, putative
- PF3D7_0513800: ras-related protein Rab-1A
- PF3D7_0512600: ras-related protein Rab-1B
- PF3D7_1231100: ras-related protein Rab-2
- PF3D7_0211200
- PF3D7_1310600: ras-related protein Rab-5B secretory complex protein 61 alpha
- PF3D7_0106800
- PF3D7_1144900: ras-related protein Rab-6
- PF3D7_0903200
- PF3D7_1320600: ras-related protein Rab-11A
- PF3D7_1340700: ras-related protein Rab-11B
- PF3D7_0807300: ras-related protein Rab-18
- PF3D7_0815800: vacuolar protein sorting-associated protein 9, putative
- PF3D7_1451800: sortilin
- PF3D7_0502000: vacuolar protein sorting-associated protein 11, putative
- PF3D7_1250300: vacuolar protein sorting-associated protein 26, putative
- PF3D7_1406700: vacuolar protein sorting-associated protein 29
- PF3D7_1110500: vacuolar protein sorting-associated protein 35, putative
- PF3D7_0103100: vacuolar protein sorting-associated protein 51, putative
- PF3D7_1323800
- PF3D7_0727000: vacuolar protein sorting-associated protein 53, putative
- PF3D7_1239900: vacuolar protein sorting-associated protein 16, putative
- PF3D7_1309700: vacuolar protein sorting-associated protein 18, putative
- PF3D7_1423800: vacuolar protein sorting-associated protein 3, putative
- PF3D7_0823000: serine/threonine protein kinase vps15
- PF3D7_0515300: phosphatidylinositol 3-kinase
- PF3D7_0816200
- PF3D7_1243500: vacuolar protein-sorting-associated protein 32, putative
- PF3D7_0906100: vacuolar protein sorting-associated protein 46, putative
- PF3D7_1441800: vacuolar protein sorting-associated protein 60, putative
- PF3D7_1457500: vacuolar protein sorting-associated protein 4
- PF3D7_0303000: N-ethylmaleimide-sensitive fusion protein
- PF3D7_0806300

Pathway name: SNAREs and their accessories

Category: Physiology > Intracellular traffic
